isopimpinellin
Mus musculus, Comparative Toxicogenomics Database, MeSH C015304

Isopimpinellin results in increased expression of protein:
- Cyp1a1, Cyp1a2, Cyp2b10, Cyp3a11 (PMID 18692084)
- Nqo1 (PMID 19150646)

Isopimpinellin results in increased expression of mRNA:
- Cyp2b10, Cyp3a11, Gsta1, Gstp1 (PMID 18692084)

Isopimpinellin results in increased activity of protein:
- Nr1i2, Nr1i3 (PMID 18692084)

Interactions in context:
- NR1I3 protein affects the reaction [isopimpinellin results in increased expression of CYP2B10 mRNA] (PMID 18692084)
- isopimpinellin inhibits the reaction [Androstenedione inhibits the reaction [NR1I3 protein binds to NCOA1 protein]] (PMID 18692084)
- isopimpinellin promotes the reaction [NR1I3 protein binds to NCOA1 protein] (PMID 18692084)
- isopimpinellin inhibits the reaction [Androstenedione results in decreased activity of NR1I3 protein] (PMID 18692084)
